# mitochondrial RNA pseudouridine synthase RPUSD3
KEGG ortholog K22537
Symbol: RPUSD3
EC: 5.4.99.-

[Functional classification]
- KEGG Orthology (KO) > Brite Hierarchies > Protein families: genetic information processing > Mitochondrial biogenesis
- Mitochondrial biogenesis > Mitochondrial DNA transcription, translation, and replication factors > Mitochondrial transcription and translation factors > Other mitochondrial DNA transcription and translation factors

[Genes in model organisms]
- Homo sapiens (human): RPUSD3
- Mus musculus (house mouse): Rpusd3
- Rattus norvegicus (rat): Rpusd3

[References]
- Antonicka H et al. A pseudouridine synthase module is essential for mitochondrial protein synthesis and cell viability. EMBO Rep 18:28-38 (2017) doi:10.15252/embr.201643391
